Pathway figure: The role of T cells in the anabolic activity of iPTH in trabecular bone
Paper: T CELL EXPRESSED CD40L POTENTIATES THE BONE ANABOLIC ACTIVITY OF INTERMITTENT PTH TREATMENT. Jerid W. Robinson, et al. J Bone Miner Res. ;30(4):695-705. PMC4376617, F7
Candidate Homo sapiens genes, from OCR of the figure and alias matching: PTH, WNT10B, LRP6, LRP5, CD40

Caption: Schematic representation of the role of T cells in the anabolic activity of iPTH in trabecular bone. When CD40L is expressed on T cells, iPTH stimulates T cells to express Wnt10b, a Wnt ligand loosely associated with cell membranes required to activate Wnt signaling in osteoblastic cells. The Wnt10b promoter contains two essential CREB binding sites. Wnt10b gene expression is activated by the PPR/ GαS/cAMP/PKA pathway, which phosphorylates CREB proteins leading to their binding to the CREB sites in the Wnt10b promoter. Activation of CD40L potentiates CREB phosphorylation, further inducing Wnt10b gene expression. T cell produced Wnt10b activates Wnt signaling in SCs and OBs in the trabecular compartment of the skeleton. Wnt signaling stimulates OB proliferation, differentiation and survival. In addition, CD40L directly activates Wnt signaling in osteoblastic cells and provides proliferative and survival cues to SCs and OBs by activating CD40 signaling. Since T cells do not reside on the periosteal surface and have limited communications with osteocytes (OCY), T cell expressed CD40L and Wnt10b do not contribute to the activation of Wnt signaling in osteocytes. Therefore the anabolic effects of iPTH in cortical bone are T cell independent and result primarily from direct inhibition of osteocytic sclerostin production. It is possible that increased production of Wnt10b or other Wnt ligands by OCYs may contribute to the T cell and CD40L–independent effects of iPTH on cortical bone.
